LENG8 (leukocyte receptor cluster (LRC) member 8)
Signalling relations curated in SPIKE. Organism: Homo sapiens.

- Interacts with: ATN1 (IP) [PMID 16713569]; RHOXF2 (Y2H) [PMID 16189514]; MAPK1IP1L (Y2H) [PMID 19060904]; PYGO1 (Y2H) [PMID 20936779]; SMN2 (Y2H) [PMID 16189514]; SMN1 (IP) [PMID 16713569]